Curated chemical-gene interactions, Comparative Toxicogenomics Database
Organism: Heliothis virescens

The compound binds to protein:
- ECR (PMID 31549662)

Compound: BYI 06830 (MeSH C479521)
